Metacore™ apoptosis signaling pathway relating to caspase activation
Apoptosis-related gene expression in glioblastoma (LN-18) and medulloblastoma (Daoy) cell lines. Iwona Wybranska, et al. Hum Cell. 2013;26(4):137-148. PMC3844829, F4

The Metacore™ apoptosis signaling pathway relating to caspase activation. Bars indicate the degree of up- or downregulation of the gene target relative to HUVEC cells; means decreased gene expression. means increased gene expression; height of bars corresponds to the change value. Numbers in symbols indicate: 1 LN18, 2 Daoy cell lines; number of asterisks reflects the statistical significance of the p value (* p < 0.05, ** p < 0.01, *** p < 0.001)

Candidate Homo sapiens genes, from OCR of the figure and alias matching: IGF1, RS1, BID, CAD
